Category: Various carcinoma cell lines
Organism: Homo sapiens
Source: UniProt tissue, tissue

Members (2):
1. SLC7A6, SLC7A7